Relations of Homo sapiens TAF8 in Comparative Toxicogenomics Database, through Pathway Commons
This database curates links between chemicals and genes. Its gene-to-gene pairs are inferred by rule, often only because both genes are linked to the same chemical, so the cited papers may not show a direct effect.

TAF8 has its expression controlled by NOG [PMID 27188386].
TAF8 has its state changed by AQP7 [PMID 11972053, 32406909]; AQP9 [PMID 11972053, 19341753, 32406909]; AS3MT [PMID 28537708, 32406909]; CTSL [PMID 23968587, 32406909]; GSTO1 [PMID 16930657, 32406909]; PNP [PMID 12928150, 19248796, 32406909]; SLCO1B1 [PMID 16479312, 32406909].
TAF8 is affected by CGP 52608 [PMID 28238834]; aflatoxin B1 [PMID 27153756]; arsenite(3-) [PMID 32406909]; bisphenol A [PMID 31601247]; butanal [PMID 26079696]; copper(II) oxide [PMID 22077320]; crocidolite asbestos [PMID 17331233]; dorsomorphin [PMID 27188386]; doxorubicin [PMID 29803840]; fulvestrant [PMID 31601247]; ketoconazole [PMID 36621641]; ozone [PMID 35430440]; paracetamol [PMID 22230336]; phenylmercury acetate [PMID 26272509, 27188386]; urethane [PMID 28818685]; valproic acid [PMID 24935251, 25979313, 26272509, 27188386, 28001369].
TAF8 is in a complex with G3BP1; RORA.